adenosylcobalamin biosynthesis II (aerobic) in Streptomyces coelicolor A3(2)
Subsystem of Sco-GEM, a genome-scale metabolic model of Streptomyces coelicolor A3(2). It holds 2 reactions and 2 genes.
The model file names no subsystems; reactions are grouped by the subsystem or pathway that their identifiers have in BiGG, VMH, KEGG or MetaCyc, so a group may be only a fragment of its pathway.

reaction | equation | compartment | EC | gene rule | PMID
URO3MET: uroporphyrin-III (C2)-methyltransferase;uroporphyrinogen-III (C2)-methyltransferase;uroporphyrinogen-III C-methyltransferase;S-adenosyl-L-methionine:uroporphyrinogen-III C-methyltransferase | S-Adenosyl-L-methionine + Uroporphyrinogen III → S-Adenosyl-L-homocysteine + H+ + Precorrin 1 | cytoplasm | - | SCE68.15c or SCL11.09c | -
SAMP1MET: uroporphyrin-III methyltransferase | S-Adenosyl-L-methionine + Precorrin 1 → S-Adenosyl-L-homocysteine + dihydrosirohydrochlorin | cytoplasm | 2.1.1.107 | SCL11.09c or SCE68.15c | -

Genes: SCL11.09c, SCE68.15c